MRP49 (SGD:S000001650)
GO-CAM causal activity model. Organism: Saccharomyces cerevisiae S288C.

Annotated activities:
- MRP49 acts in mitochondrial translation [mutant phenotype: PMID 1544898]
- MRP49 has structural constituent of ribosome [direct assay: PMID 1544898]
Other statements:
- MRP49 (located in mitochondrion) [high throughput direct assay: PMID 16823961]
- MRP49 (part of mitochondrial large ribosomal subunit) [direct assay: PMID 1544898]